Organisms with evidence: Tellima grandiflora, Rhus typhina, Quercus rubra, Quercus robur
Source: PlantCyc 17.0

Reaction steps:
1. 1,2,3,4,6-pentagalloylglucose + 1-O-galloyl-β-D-glucose => 4-O-digalloyl-1,2,3,6-tetra-O-β-D-galloylglucose + D-glucopyranose (EC 2.3.1)
   enzyme: β-glucogallin: 1,2,3,4,6-pentagalloyl-β-D-glucose (2,4-O-digalloyl)-galloyltransferase [Rhus typhina], gene not recorded; evidence: PMID 2148866. Note: Various enzyme activities in extracts from leaves of Rhus typhina have been found to further galloylate pentagalloylglucose to yield a variety of oligomeric gallotannins. The enzyme catalyzing the 4- and 2-O-acylation of 1,2,3,4,6-pentagalloylglucose towards more substituted gallotannins such as 4-O-digalloyl-1,2,3,6-tetra-O-galloyl-β-D-glucose and 2,4-di-O-digalloyl-1,3,6-tri-O-galloyl-β-D-glucose, respectively has been isolated from leaves of Rhus typhina. The enzyme, i.e. β-glucogallin: 1,2,3,4,6-pentagalloyl-β-D-glucose (2,4-O-digalloyl)-galloyltransferase (AKA galloyltransferase A) was purified to homogeneity and biochemically characterized. Besides the standard substrated pentagalloylglucose and its subsequent product, hexagalloylglucose, hepta-and octagalloylglucoses were acylated with high efficiency indicating that the enzyme might be involved in biosynthesis of even higher substituted gallotannins.
2. 4-O-digalloyl-1,2,3,6-tetra-O-β-D-galloylglucose + 1-O-galloyl-β-D-glucose => 2,4-O-digalloyl-1,3,6-tri-O-β-D-galloylglucose + D-glucopyranose (EC 2.3.1)
   enzyme: β-glucogallin: 1,2,3,4,6-pentagalloyl-β-D-glucose (2,4-O-digalloyl)-galloyltransferase [Rhus typhina], gene not recorded; evidence: PMID 2148866. Note: Various enzyme activities in extracts from leaves of Rhus typhina have been found to further galloylate pentagalloylglucose to yield a variety of oligomeric gallotannins. The enzyme catalyzing the 4- and 2-O-acylation of 1,2,3,4,6-pentagalloylglucose towards more substituted gallotannins such as 4-O-digalloyl-1,2,3,6-tetra-O-galloyl-β-D-glucose and 2,4-di-O-digalloyl-1,3,6-tri-O-galloyl-β-D-glucose, respectively has been isolated from leaves of Rhus typhina. The enzyme, i.e. β-glucogallin: 1,2,3,4,6-pentagalloyl-β-D-glucose (2,4-O-digalloyl)-galloyltransferase (AKA galloyltransferase A) was purified to homogeneity and biochemically characterized. Besides the standard substrated pentagalloylglucose and its subsequent product, hexagalloylglucose, hepta-and octagalloylglucoses were acylated with high efficiency indicating that the enzyme might be involved in biosynthesis of even higher substituted gallotannins.
3. 1,2,3,4,6-pentagalloylglucose + 1-O-galloyl-β-D-glucose => 3-O-digalloyl-1,2,4,6-tetra-O-β-D-galloylglucose + D-glucopyranose (EC 2.3.1)
   enzyme: β-glucogallin: 1,2,3,4,6-pentagalloyl-β-D-glucose (3-O-digalloyl)-galloyltransferase [Rhus typhina], gene not recorded; evidence: PMID 2148866. Note: Various enzyme activities in extracts from leaves of Rhus typhina have been found to further galloylate pentagalloylglucose to yield a variety of oligomeric gallotannins. The enzyme catalyzing the 3-O-acylation of 1,2,3,4,6-pentagalloylglucose to form the gallotannins 3-O-digalloyl-1,2,4,6-tetra-O-galloyl-β-D-glucose has been isolated and purified from leaves of Rhus typhina. The enzyme, i.e β-glucogallin: 1,2,3,4,6-pentagalloyl-β-D-glucose (3-O-digalloyl)-galloyltransferase (AKA galloyltransferase C) appears to be a homotetramer that preferably acylated pentagalloylglucose but also accepted various hexagalloylglucoses indicating the involvement in the substitution of more complex gallotannins as well.
4. 3-O-digalloyl-1,2,4,6-tetra-O-β-D-galloylglucose + 1-O-galloyl-β-D-glucose => 3-O-trigalloyl-1,2,4,6-tetra-O-β-D-galloylglucose + D-glucopyranose (EC 2.3.1)
   enzyme: β-glucogallin: hexagalloylglucose 3-O-galloyltransferase [Rhus typhina], gene not recorded; evidence: PMID 2148866, 11672728. Note: Various enzyme activities in extracts from leaves of Rhus typhina have been found to further galloylate pentagalloylglucose to yield a variety of oligomeric gallotannins. An enzyme that preferentially catalyzed the acylation of the 3-position of the hexagalloylglucose, 3-O-digalloyl-1,2,4,6-tetra-O-galloylglucose to form 3-O-trigalloyl-1,2,4,6-tetra-O-galloyl-β-D-glucose has been isolated and purified from leaves of Rhus typhina. The enzyme, i.e. β-glucogallin: hexagalloylglucose 3-O-galloyltransferase (AKA galloyltransferase B) appears to exist in an α4β4-configuration as denaturating SDS revealed two major proteins with 36 and 24 kDa, respectively. The substrate specificity was pronounced towards 3-O-digalloyl-1,2,4,6-tetra-O-galloylglucose, whereas other hexa- and heptagalloylglucoses were accepted with much lower affinity. Noticeably, the enzyme demonstrated a distinct cold-tolerance as well as a excellent heat-stability which distinguished it from other galloylglucose transferases isolated from Rhus typhina.
   enzyme: β-glucogallin: 3-O-digalloyl-1,2,4,6-tetra-O-galloylglucose 3-O-galloyltransferase [Rhus typhina], gene not recorded; evidence: PMID 2148866, 12430027. Note: Various enzyme activities in extracts from leaves of Rhus typhina have been found to further galloylate pentagalloylglucose to yield a variety of oligomeric gallotannins. The enzyme catalyzing the conversion of 3-O-digalloyl-1,2,4,6-tetra-O-galloylglucose to 3-O-trigalloyl-1,2,4,6-tetra-O-galloylglucose has been isolated from leaves of Rhus typhina. The enzyme, i.e. β-glucogallin: 3-O-digalloyl-1,2,4,6-tetra-O-galloylglucose 3-O-galloyltransferase (AKA galloyltransferase D) has been partially purified and characterized, revealing the substrate preference towards the above mentioned hexagalloylglucose. Although other hexa- and heptagalloylglucoses could also serve as substrates the catalytic efficiency was considerably higher for the conversion of 3-O-digalloyl-1,2,4,6-tetra-O-galloylglucose.
5. 1,2,3,4,6-pentagalloylglucose + 1-O-galloyl-β-D-glucose => 2-O-digalloyl-1,3,4,6-tetra-O-β-D-galloylglucose + D-glucopyranose (EC 2.3.1)
   no enzyme is linked to this step in the database
6. 2-O-digalloyl-1,3,4,6-tetra-O-β-D-galloylglucose + 1-O-galloyl-β-D-glucose => 2,4-O-digalloyl-1,3,6-tri-O-β-D-galloylglucose + D-glucopyranose (EC 2.3.1)
   enzyme: β-glucogallin: 3-O-trigalloyl-1,2,4,6-tetra-O-galloylglucose O-galloyltransferase [Rhus typhina], gene not recorded; evidence: PMID 2148866, 12430027. Note: Various enzyme activities in extracts from leaves of Rhus typhina have been found to further galloylate pentagalloylglucose to yield a variety of oligomeric gallotannins (Hofmann et al. 1990 - 2148866). The enzyme catalyzing the preferred conversion of heptagalloylglucoses to higher substituted galloylglucoses but also affording the conversion of 2-O-digalloyl-1,3,4,6-tetra-O-galloylglucose to 2,4-di-O-digalloyl-1,3,6-tri-O-galloylglucose and 2,3-di-O-digalloyl-1,4,6-tri-O-galloylglucose, respectively has been isolated from leaves of Rhus typhina. The enzyme, i.e. β-glucogallin: 3-O-trigalloyl-1,2,4,6-tetra-O-galloylglucose O-galloyltransferase (AKA galloyltransferase E) has been partially purified and characterized, revealing the substrate preference towards the above mentioned hexagalloylglucose.
7. 2-O-digalloyl-1,3,4,6-tetra-O-β-D-galloylglucose + 1-O-galloyl-β-D-glucose => 2,3-O-digalloyl-1,4,6-tri-O-β-D-galloylglucose + D-glucopyranose (EC 2.3.1)
   enzyme: β-glucogallin: 3-O-trigalloyl-1,2,4,6-tetra-O-galloylglucose O-galloyltransferase [Rhus typhina], gene not recorded; evidence: PMID 2148866, 12430027. Note: Various enzyme activities in extracts from leaves of Rhus typhina have been found to further galloylate pentagalloylglucose to yield a variety of oligomeric gallotannins (Hofmann et al. 1990 - 2148866). The enzyme catalyzing the preferred conversion of heptagalloylglucoses to higher substituted galloylglucoses but also affording the conversion of 2-O-digalloyl-1,3,4,6-tetra-O-galloylglucose to 2,4-di-O-digalloyl-1,3,6-tri-O-galloylglucose and 2,3-di-O-digalloyl-1,4,6-tri-O-galloylglucose, respectively has been isolated from leaves of Rhus typhina. The enzyme, i.e. β-glucogallin: 3-O-trigalloyl-1,2,4,6-tetra-O-galloylglucose O-galloyltransferase (AKA galloyltransferase E) has been partially purified and characterized, revealing the substrate preference towards the above mentioned hexagalloylglucose.
   follows step 5
8. 1,2,3,4,6-pentagalloylglucose + dioxygen => tellimagrandin II + H2O (EC 1.10.3)
   enzyme: pentagalloylglucose: O2 oxidoreductase [Tellima grandiflora], gene not recorded; inhibited by N2, 2-sulfanylethan-1-ol, hydrogen peroxide, azide, glutathione; evidence: PMID 12620341. Note: The enzyme activity that catalyzes the oxidation of 1,2,3,4,6-pentagalloylglucose to form the ellagitannin tellimagrandin II has been identified in cell-free extracts from leaves of Tellima grandiflora. The enzyme, i.e. pentagalloylglucose: O2 oxidoreductase was purified to apparent homogeneity and biochemically characterized. The nature of the enzyme was that of a oxygen dependent (poly)phenol oxidases (also referred to as laccases) which can be grouped under the the p-diphenol: O2 oxidoreductases (EC 1.10.3.2). The sterespecific phenolic coupling to produce the (S)-stereoconfiguration as observed in native tellimagrandin II is catalyzed by the pentagalloylglucose: O2 oxidoreductase and does not require the assistance of 'dirigent' proteins.
9. tellimagrandin II + dioxygen => cornusiin E + H2O (EC 1.10.3)
   enzyme: tellimagrandin II: O2 oxidoreductase [Tellima grandiflora], gene not recorded; inhibited by CTAB, hydrogen cyanide, N2, glutathione, deferoxamine mesylate, hydroxylamine, 2-sulfanylethan-1-ol, hydrogen peroxide; evidence: PMID 12946409, 12620341, 14599517. Note: The enzyme activity that catalyzes the oxidation of tellimagrandin II to form the ellagitannin dimer cornusiin E has been identified in cell-free extracts from leaves of Tellima grandiflora. The enzyme, i.e. tellimagrandin II: O2 oxidoreductase was purified to apparent homogeneity and biochemically characterized. Tellimagrandin II: O2 oxidoreductase is a homotetramer of about 160 kDa. The nature of the enzyme was that of a oxygen dependent (poly)phenol oxidases (also referred to as laccases) which can be grouped under the the p-diphenol: O2 oxidoreductases (EC 1.10.3.2). The enzyme was found to be different from the previously purified enzyme catalyzing the conversion of pentagalloylglucose to tellimagrandin II, i.e. pentagalloylglucose: O2 oxidoreductase indicating the involvement of two independent enzymes in the pathway towards cornusiin E.
10. UDP-α-D-glucose + gallate => 1-O-galloyl-β-D-glucose + UDP (EC 2.4.1.136)
   enzyme: gallate-1-β-glucosyltransferase [Quercus rubra], gene not recorded. Note: The enzyme catalyzing the conversion of gallic acid to β-glucogallin has been identified and partially characterized in cell-free extracts of leaves from Quercus rubra. Although the enzyme catalyzed the esterification of various benzoic acids such as vanillic and veratric acid better than gallic acid this enzyme, i.e. gallate-1-β-glucosyltransferase was discussed as forming the first intermediate, i.e. β-glucogallin in the biosynthesis of gallotannins.
   enzyme: gallate 1-β-glucosyltransferase [Quercus robur], encoded by UGT84A13; evidence: PMID 24412325. Note: Utilizing a cDNA library obtained from Quercus robur swelling buds and young leaves the cDNA encoding a gallate 1-β-glucosyltransferase (UGT84A13) was isolated, cloned and recombinant expressed in E. coli. The gallate 1-β-glucosyltransferase was shown to prefer hydroxybenzoic acids, e.g. gallate to form the corresponding 1-O-β-D-glucose ester, e.g. 1-O-galloyl-β-D-glucose. Both compounds are natural occurring in abundance in Quercus robur leaves indicating the substrate specificity of the gallate 1-β-glucosyltransferase for gallate.
   enzyme: gallate-1-β-glucosyltransferase [Quercus robur], gene not recorded. Note: The enzyme activity promoting the conversion of gallic acid to β-glucogallin has been identified and partially characterized in cell-free extracts of leaves from Quercus robur. The enzyme, i.e. gallate-1-β-glucosyltransferase was discussed as catalyzing the first step in the biosynthesis of gallotannins.
11. 1-O-galloyl-β-D-glucose => 1-O,6-O-digalloyl-β-D-glucose + D-glucopyranose (EC 2.3.1.90)
   enzyme: β-glucogallin O-galloyltransferase [Quercus robur], gene not recorded; inhibited by dithioerythritol, 2-sulfanylethan-1-ol. Note: The enzymatic activity catalyzing the second conversion towards pentagalloylglucose, i.e. the formation of 1,6-digalloylglucose from β-glucogallin has been identified in cell-free extracts from Quercus robur leaves. The enzyme, β-glucogallin O-galloyltransferase was partially purified and characterized. It has been demonstrated that β-glucogallin O-galloyltransferase utilizes β-glucogallin and specifically transfers its galloyl-moiety to the 6-O-position of the same compound. In conclusion, β-glucogallin serves both as acyl-donor and acceptor molecule in this reaction without the need of an additional cofactor.
12. 1-O,6-O-digalloyl-β-D-glucose => 1,2,6-trikis-O-galloyl-β-D-glucose + 6-O-galloylglucose (EC 2.3.1)
   enzyme: l,6-di-O-galloylglucose: 1,6-di-O-galloylglucose 2-O-galloyltransferase [Rhus typhina], gene not recorded; inhibited by 1,2,3,4,6-pentagalloylglucose. Note: The enzyme catalyzing the formation of 1,2,6-trigalloylglucose, i.e. l,6-di-O-galloylglucose: 1,6-di-O-galloylglucose 2-O-galloyltransferase via an alternative route independent of β-glucogallin as acyl donor (compare 1-O,6-O-digalloyl-β-D-glucose + 1-O-galloyl-β-D-glucose => 1,2,6-trikis-O-galloyl-β-D-glucose + D-glucopyranose), has been identified and characterized in Rhus typhina. The reaction was defined as 'disproportionation' because only one substrate, i.e. 1,6-digalloylglucose was used forming 1,2,6-trigalloylglucose and the anomeric 6-O-galloyl glucose as the deacylated by-product. Higher substituted galloylglucose molecules than 1,6-digalloylglucose were inefficiently or not at all converted which was discussed due to sterically hindrance and the increasing inhibitory (tanning) properties of those compounds.
13. 1-O,6-O-digalloyl-β-D-glucose + 1-O-galloyl-β-D-glucose => 1,2,6-trikis-O-galloyl-β-D-glucose + D-glucopyranose (EC 2.3.1)
   enzyme: β-glucogallin dikisgalloylglucose O-galloyltransferase [Rhus typhina], gene not recorded; activated by 1,2,3,4,6-pentagalloylglucose. Note: The enzymatic activity, i.e. β-glucogallin dikisgalloylglucose O-galloyltransferase catalyzing the formation of 1,2,6-triigalloylglucose from β-glucogallin has been identified in cell-free extracts from Rhus typhina leaves. The product of the reaction requiring beta-glucogallin as acyl donor and 1,6-digalloylglucose as acceptor molecule, i.e. 1,2,6-trikis-O-galloyl-β-D-glucose has been unambiguously identified. The partially purified protein was characterized demonstrating that the substrate specificity for the donor substrate was broad, also accepting a variety of 1-O-phenylcarboxyglucoses whereas the substrate specificity for the acceptor molecule, i.e. 1,6 -digalloylglucose was almost exclusive for that compound.
   follows step 11
14. 1,2,6-trikis-O-galloyl-β-D-glucose + 1-O-galloyl-β-D-glucose => 1,2,3,6-tetrakis-O-galloyl-β-D-glucose + D-glucopyranose (EC 2.3.1)
   enzyme: β-glucogallin trikisgalloylglucose O-galloyltransferase [Quercus robur], gene not recorded. Note: The enzyme that catalyzes the position specific transfer of the galloyl moiety of beta-glucogallin to the 3-OH-position of 1,2,6-trigalloylglucose forming the 1,2,3,6-tetrakis-O-galloyl-β-D-glucose was identified in cell-free extracts from green acorns of Quercus robur. This enzyme, i.e. β-glucogallin trikisgalloylglucose O-galloyltransferase was also able to accept the isomer 1,3,6-trigalloylglucose as a substrate forming the same tetragalloylglucose as with the natural substrate 1,2,6-trigalloylglucose. Although 1,3,6-trigalloylglucose has been reported in plants it is not an intermediate of the pentagalloylglucose pathway in Quercus or Rhus, nevertheless its specificity indicates alternative routes in other plant species.
   follows step 12
15. 1,2,3,6-tetrakis-O-galloyl-β-D-glucose + 1-O-galloyl-β-D-glucose => 1,2,3,4,6-pentagalloylglucose + D-glucopyranose (EC 2.3.1.143)
   enzyme: β-glucogallin tetrakisgalloylglucose O-galloyltransferase [Quercus robur], gene not recorded; evidence: PMID 2757399. Note: The final step in the formation of pentagalloylglucose is catalyzed by β-glucogallin tetrakisgalloylglucose O-galloyltransferase. This enzyme has been identified in and partially characterized from leaves of Quercus robur. The enzyme utilized β-glucogallin as galloyl donor specifically transferring its galloyl moiety to the 4-OH-position of 1,2,3,6-tetragalloylglucose. The isomeric compound 1,2,4,6-tetragalloylglucose could not be efficiently converted indicating the position specificity of this enzyme.

Genes (1): UGT84A13

Pathway name: superpathway of hydrolyzable tannin biosynthesis

Identifier: PWY-5478
Pathway class: Hydrolyzable Tannin Biosynthesis
Sub-pathways: gallotannin biosynthesis; cornusiin E biosynthesis; pentagalloylglucose biosynthesis
References: PMID 15206456, 8991956, 14519822, 16153405, 2757399, 12620341, 14599517, 2148866, 11672728, 12430027

Summary:
General background: Hydrolyzable tannins (HT), divided in the two subclasses gallotannins (see gallotannin biosynthesis) and ellagitannins (see cornusiin E biosynthesis) are derivatives of pentagalloylglucose (1,2,3,4,6-penta-O-galloyl-β-D-glucopyranose). The category 'hydrolyzable tannins' is based on the classical definition of Freudenberg who distinguished condensed tannins (also referred to as proanthocyanins; flavonoid origin) and hydrolysable tannins (esters of gallic acid with typically β-D-glucose). That class of compounds belongs to the more general 'plant polyphenols' (synonym vegetable tannins) which have been intensively studied in the last few decades (reviewed in [PMID 15206456]. The name 'tannin' derived from the pronounced property of these compounds to precipitate proteins which has been used over the centuries for the tannery procedure to produce endurable leather from raw hides. Beside that, hydrolyzable tannins have many antimicrobial, antioxidant and antitumor properties used in human health care [PMID 8991956] and apply the varying amount of astringency as food components/phytonutrients [PMID 14519822]. Hydrolyzable tannins are widely distributed among plants but differ with regard to gallotannins (more restricted occurence) and ellagitannins (broad occurence). The mono- to penta-substituted esters being generated on the biogenetic way towards pentagalloylglucose are also referred to as 'simple' galloylglucoses in contrast to the 'complex' galloylglucoses produced as the result of further galloylation of pentagalloylglucose [PMID 16153405]. However, that categorization does not indicate the tanning potential of the associated compounds. About the pathways: Pentagalloylglucose The biosynthesis towards pentagalloylglucose displays a high specificity with a defined metabolic sequence. The first step is the formation of β-glucogallin (1-O-galloyl-β-D-glucopyranose) from gallic acid catalyzed by the UDPG-dependent gallate-1-β-glucosyltransferase. This compound does not only function as the common acyl acceptor throughout the pentagalloylglucose biosynthetic pathway but exerts in addition a dual role as acyl donor indicating the characteristic of an energy-rich 'activated' compound. The further galloylation follows the metabolic sequence 1,6-digalloylglucose, 1,2,6-trigalloylglucose, 1,2,3,6-tetragalloylglucose and finally 1,2,3,4,6-pentagalloylglucose [PMID 2757399]. The formation of 1,2,6-trigalloylglucose may also occur using an alternative route. Ellagitannins The oxidative steps from pentagalloylglucose to the dimeric cornusiin E via the monomeric ellagiotannin tellimagrandin II are catalyzed by two enzymes that belong to the group of p-diphenol: O2-oxidoreductases (EC 1.10.3.2) also known as 'laccases' [PMID 12620341] [PMID 14599517]. The enzymes catalyzes the sterespecific phenolic coupling to produce the (S)-stereoconfiguration as observed in tellimagrandin II and cornusiin E, respectively. Gallotannins The experimental data clearly indicate that the impressive number of gallotannins is produced following one general reaction type. Five enzymes catalyze the progressive galloylation of pentagalloylglucose towards penta-, hexa- and heptagalloylglucoses and even higher substituted galloylglucoses [PMID 2148866]. Although the enzymes itself are not very specific towards their substrates it was found on the basis of calculated catalytic efficiency that each of them had a preferred substrate (and major product) and therefore operates along a mainstream metabolic sequence [PMID 16153405]. Those five galloyltransferases identified in sumac (also called galloyltransferase A to E) have been demonstrated to catalyze the various heptagalloylglucoses in this plant [PMID 11672728] [PMID 12430027].
